Kinase: Map3k12 (mitogen activated protein kinase kinase kinase 12)
Species: Rattus norvegicus
Database: PhosphoSitePlus kinase-substrate dataset
Notation: residue and position, then seven residues on each side, with modifiable residues in lower case

Substrates (1):
- H3c10 (H3 clustered histone 10): T11 kQTARkstGGkAPRk in Histone (in vivo and in vitro, human kinase)
